Organism: Histophilus somni (strain 129Pt) (Haemophilus somnus)

Sub-pathway: malonyl-CoA from acetyl-CoA
Step 1 of 1: Acetyl-coenzyme A carboxylase carboxyl transferase subunit alpha, gene accA (HS_0932), UniProt Q0I3D3, EC 2.1.3.15
  N(6)-carboxybiotinyl-L-lysyl-[protein] + acetyl-CoA = N(6)-biotinyl-L-lysyl-[protein] + malonyl-CoA [RHEA:54728]
  Location: Cytoplasm
  Evidence for the pathway: by sequence model
Step 1 of 1: Acetyl-coenzyme A carboxylase carboxyl transferase subunit beta, gene accD (HS_0881), UniProt Q0I3I5, EC 2.1.3.15
  N(6)-carboxybiotinyl-L-lysyl-[protein] + acetyl-CoA = N(6)-biotinyl-L-lysyl-[protein] + malonyl-CoA [RHEA:54728]
  Cofactors: Zn(2+)
  Location: Cytoplasm
  Evidence for the pathway: by sequence model

Pathway: malonyl-CoA biosynthesis (lipid metabolism) in Histophilus somni (strain 129Pt) (Haemophilus somnus).
